Anxa7 (MGI:MGI:88031)
Organism: Mus musculus
Type: Gene Ontology causal activity model

Annotated activities:
- Anxa7 acts causally upstream of or within regulation of cell shape [PMID 12925238]
- Anxa7 acts causally upstream of or within hemostasis [PMID 12925238]
- Anxa7 acts causally upstream of or within intracellular calcium ion homeostasis [PMID 14644162]
- Anxa7 acts causally upstream of or within response to salt stress (occurs in erythrocyte) [PMID 12925238]
- Anxa7 acts causally upstream of or within cell population proliferation (acts on population of astrocyte) [PMID 14644162]
- Anxa7 acts causally upstream of or within intracellular water homeostasis (occurs in erythrocyte) [PMID 12925238]
- Anxa7 has protein binding; input Sri [PMID 14644162]
Other statements:
- Anxa7 (located in cytosol (part of brain; part of astrocyte)) [PMID 15819996]
- Anxa7 (located in cytosol (part of cerebral cortex ventricular layer)) [PMID 15819996]
- Anxa7 (located in cytosol (part of neurecto-epithelial cell; part of neural tube)) [PMID 15819996]
- Anxa7 (located in nuclear envelope (part of astrocyte)) [PMID 14644162]
- Anxa7 (located in nucleus (part of brain; part of CNS neuron (sensu Vertebrata))) [PMID 15819996]
- Anxa7 (located in nucleus (part of brain; part of astrocyte)) [PMID 15819996]
- Anxa7 (located in nucleus (part of cerebral cortex ventricular layer)) [PMID 15819996]
- Anxa7 (located in plasma membrane (part of astrocyte)) [PMID 14644162]
- Anxa7 (located in vesicle (part of erythrocyte)) [PMID 12925238]